L-serine biosynthesis in Marinomonas sp. (strain MWYL1)

Class: Amino-acid biosynthesis

Sub-pathway: L-serine from 3-phospho-D-glycerate
Step 2 of 3: Phosphoserine aminotransferase, gene serC (Mmwyl1_2859), UniProt A6VZ92, EC 2.6.1.52
  O-phospho-L-serine + 2-oxoglutarate = 3-phosphooxypyruvate + L-glutamate [RHEA:14329]
  4-(phosphooxy)-L-threonine + 2-oxoglutarate = (R)-3-hydroxy-2-oxo-4-phosphooxybutanoate + L-glutamate [RHEA:16573]
  Cofactors: pyridoxal 5'-phosphate
  Location: Cytoplasm
  Evidence for the pathway: by sequence model
